Curated chemical-gene interactions, Comparative Toxicogenomics Database
Organism: Mytilus galloprovincialis

Interactions in context:
- [Ibuprofen co-treated with the compound co-treated with Fluoxetine] results in decreased expression of CAT mRNA (PMID 24630142)

Effects on cell and tissue processes:
- [Ibuprofen co-treated with the compound co-treated with Fluoxetine co-treated with Copper] results in increased glutathione derivative biosynthetic process, in Gills (PMID 24630142)
- [Ibuprofen co-treated with the compound co-treated with Fluoxetine co-treated with Copper] results in increased glutathione derivative biosynthetic process, in Digestive System (PMID 24630142)
- [Ibuprofen co-treated with the compound co-treated with Fluoxetine] results in increased glutathione derivative biosynthetic process, in Gills (PMID 24630142)
- [Ibuprofen co-treated with the compound co-treated with Fluoxetine] results in increased glutathione derivative biosynthetic process, in Digestive System (PMID 24630142)
- [Ibuprofen co-treated with the compound co-treated with Fluoxetine co-treated with Copper] results in increased glutathione metabolic process, in Digestive System (PMID 24630142)
- [Ibuprofen co-treated with the compound co-treated with Fluoxetine] results in increased glutathione metabolic process, in Gills (PMID 24630142)
- [Ibuprofen co-treated with the compound co-treated with Fluoxetine] results in increased glutathione metabolic process, in Digestive System (PMID 24630142)
- [Ibuprofen co-treated with the compound co-treated with Fluoxetine co-treated with Copper] results in increased lipid oxidation, in Gills (PMID 24630142)
- [Ibuprofen co-treated with the compound co-treated with Fluoxetine co-treated with Copper] results in increased lipid oxidation, in Digestive System (PMID 24630142)
- [Ibuprofen co-treated with the compound co-treated with Fluoxetine] results in increased lipid oxidation, in Gills (PMID 24630142)
- [Ibuprofen co-treated with the compound co-treated with Fluoxetine] results in increased lipid oxidation, in Digestive System (PMID 24630142)
- [Ibuprofen co-treated with the compound co-treated with Fluoxetine co-treated with Copper] results in decreased positive regulation of catalase activity, in Gills (PMID 24630142)
- [Ibuprofen co-treated with the compound co-treated with Fluoxetine] results in increased positive regulation of catalase activity, in Digestive System (PMID 24630142)
- [Ibuprofen co-treated with the compound co-treated with Fluoxetine] results in increased positive regulation of superoxide dismutase activity, in Gills (PMID 24630142)
- [Ibuprofen co-treated with the compound co-treated with Fluoxetine] results in increased positive regulation of superoxide dismutase activity, in Digestive System (PMID 24630142)
- [Ibuprofen co-treated with the compound co-treated with Fluoxetine co-treated with Copper] results in increased positive regulation of vitellogenesis, in Gonads (PMID 24630142)
- [Ibuprofen co-treated with the compound co-treated with Fluoxetine] results in increased positive regulation of vitellogenesis, in Gonads (PMID 24630142)

Compound: Diclofenac (MeSH D004008)
